# TYK2 (tyrosine kinase 2)

Organism: Homo sapiens
Source: iPTMnet

Substrates (phosphorylation sites) (5):
- DUSP3 (dual specificity phosphatase 3): Y138 (SIGNOR); PMID 17785772
- IFNAR1 (interferon alpha and beta receptor subunit 1): Y466 (HPRD); Y481 (HPRD); Y481 (SIGNOR); Y466 (UniProt); Y481 (UniProt); PMID 9677371, 95059042, 7526154
- PRKD2 (protein kinase D2): Y438 (neXtProt); PMID 21865166
- STAT1 (signal transducer and activator of transcription 1): Y701 (HPRD); Y701 (UniProt); PMID 10918587, 11294897, 11839738, 12637327, 12817007, 15322115, 7543024, 7657660, 7690989, 17561467
- TYK2 (tyrosine kinase 2): Y1054 (SIGNOR); Y1055 (SIGNOR); Y1054 (UniProt); PMID 8702790, 20478313
